NT5E Mutations and Arterial Calcifications
NT5E Mutations and Arterial Calcifications. Cynthia St. Hilaire, et al. N Engl J Med. ;364(5):432-442. PMC3049958, Figure 4

On the surface of vascular cells, ENPP1 (the protein encoded by the ectonucleotide pyrophosphatase–phosphodiesterase 1 gene) converts ATP to AMP and pyrophosphate (PPi), and CD73 converts AMP to adenosine and inorganic phosphate (Pi). Pyrophosphate inhibits calcification, tissue-nonspecific alkaline phosphatase (TNAP) degrades pyrophosphate, and adenosine inhibits TNAP. Deficiency of CD73 results in decreased adenosine levels, eliminating the inhibition of TNAP from the pathway either directly or by way of adenosine receptor signaling. Increased TNAP from the pathway activity results in decreased pyrophosphate and increased cell calcification.

Text mining of the figure suggests these Homo sapiens genes: NT5E, MFAP1, ENPP1
